Reaction: O2 + p-Phenylenediamine <-> 2 H2O + Oxidized donor (SABIO-RK)

Escherichia coli: laccase (EC 1.10.3.2), cueO (P36649). Source: Oxidation of phenolate siderophores by the multicopper oxidase encoded by the Escherichia coli yacK gene (PMID 11466290).
  p-Phenylenediamine + O2 => Oxidized donor + H2O; cofactor Cu2+; recombinant; pH 5, 40 °C; concentration(Cu2+) 0.001 M, concentration(p-Phenylenediamine) 0.0018 to 0.0086 M, Vmax 0.001598 mol s^-1 g^-1, Km(p-Phenylenediamine) 0.0032 M
Escherichia coli: laccase (EC 1.10.3.2), cueO (P36649). Source: Structure and function of the engineered multicopper oxidase CueO from Escherichia coli--deletion of the methionine-rich helical region covering the substrate-binding site (PMID 17804014).
  O2 + p-Phenylenediamine => H2O + Oxidized donor; cofactor Cu2+; recombinant; pH 5.5, 25 °C; Km(p-Phenylenediamine) 0.375 ± 0.093 M, Vmax 0.0009167 ± 0.0001833 katal g^-1
  O2 + p-Phenylenediamine => H2O + Oxidized donor; cofactor Cu2+
Streptomyces ipomoeae: laccase (EC 1.10.3.2), silA (A3QVH2). Source: Detoxification of azo dyes by a novel pH-versatile, salt-resistant laccase from Streptomyces ipomoea (PMID 19440979).
  O2 + p-Phenylenediamine => Oxidized donor + H2O; rate law Michaelis-Menten; recombinant; pH 6.5, 22 °C; Km(p-Phenylenediamine) 0.00141 M